L-ornithine biosynthesis II

Organisms with evidence: Homo sapiens
Source: MetaCyc

Reaction steps:
1. L-glutamate + ATP => γ-L-glutamyl 5-phosphate + ADP (EC 2.7.2.11; GLUTKIN-RXN)
   enzyme: glutamate 5-kinase [Escherichia coli], encoded by proB (b0242); cofactors: Mg2+; inhibited by ADP (competitive), L-proline (allosteric); located in cytosol
   enzyme: γ-glutamyl kinase [Homo sapiens], encoded by ALDH18A1 (P54886); located in mitochondrion
   enzyme: glutamate 5-kinase, gene not recorded (protein δ1-pyrroline-5-carboxylate synthetase); inhibited by ADP (competitive), L-proline (competitive)
   enzyme: glutamate 5-kinase [Arabidopsis thaliana], encoded by P5CS1 (At2g39800)
   enzyme: glutamate 5-kinase [Vigna aconitifolia], encoded by P5CS
2. γ-L-glutamyl 5-phosphate + NADPH + H+ => L-glutamate-5-semialdehyde + phosphate + NADP+ (EC 1.2.1.41; GLUTSEMIALDEHYDROG-RXN)
   enzyme: glutamate-5-semialdehyde dehydrogenase [Arabidopsis thaliana], encoded by P5CS1 (At2g39800)
   enzyme: γ-glutamyl phosphate reductase [Homo sapiens], encoded by ALDH18A1 (P54886); located in mitochondrion
   enzyme: glutamate-5-semialdehyde dehydrogenase, gene not recorded (protein δ1-pyrroline-5-carboxylate synthetase); inhibited by L-proline (competitive), ADP (competitive)
   enzyme: glutamate-5-semialdehyde dehydrogenase [Escherichia coli], encoded by proA (b0243); inhibited by Cu2+, p-chloromercuribenzoate, Ni2+, 3-(phosphonoacetylamido)-L-alanine (competitive); located in cytosol
   enzyme: glutamate-5-semialdehyde dehydrogenase [Vigna aconitifolia], encoded by P5CS
3. L-glutamate + L-glutamate-5-semialdehyde <=> L-ornithine + 2-oxoglutarate (EC 2.6.1.13; ORNITHINE-GLU-AMINOTRANSFERASE-RXN)
   enzyme: ornithine aminotransferase [Homo sapiens], encoded by OAT (P04181); cofactors: pyridoxal 5'-phosphate; located in mitochondrial lumen
   enzyme: ornithine aminotransferase [Pseudomonas aeruginosa], encoded by aruC (PA0895); inhibited by N2-acetyl-L-Lysine (competitive), cadaverine, N-acetyl-L-ornithine (competitive), putrescine, L-2,4-diaminobutanoate
   enzyme: ornithine δ-aminotransferase [Pinus sylvestris], encoded by δOAT (Q1RPP3)
   enzyme: ornithine-δ-aminotransferase [Arabidopsis thaliana], encoded by δ-OAT (At5g46180); located in mitochondrion
   enzyme: ornithine aminotransferase [Saccharomyces cerevisiae], encoded by CAR2 (YLR438W); located in cytosol
   enzyme: Ornithine--oxo-glutarate aminotransferase [Bacillus subtilis], encoded by rocD
   enzyme: Ornithine--oxo-glutarate aminotransferase [Vigna aconitifolia], encoded by OAT

Genes (11): proB, ALDH18A1, P5CS1, P5CS, proA, OAT, aruC, δOAT, δ-OAT, CAR2, rocD

Identifier: ARGININE-SYN4-PWY
Pathway class: L-Ornithine Biosynthesis
Expected taxonomic range: Viridiplantae; Metazoa
References: PMID 8761662, 12633501, 2507357, 8207021

Summary:
General Background

L-ornithine is an amino acid, but it is not a component of proteins nor is it coded for by DNA. In mammals, it plays a role in the urea cycle for the disposal of ammonia where it is synthesized from L-arginine by arginase 1. It is also a precursor of L-arginine synthesis in the urea cycle and citrulline-nitric oxide cycle.

The initial steps of ornithine biosynthesis in lower organisms proceeds either via N acetylated intermediates or the use of a dedicated carrier protein to protect the intermediates. This is presumed to prevent the spontaneous cyclization of glutamate derivatives, which leads to proline biosynthesis [PMID 12633501]. Indeed in mammals, L-glutamate-5-semialdehyde can spontaneously cyclize to (S)-1-pyrroline-5-carboxylate, an intermediate in proline biosynthesis I. In lower organisms that lack the citrulline-nitric oxide cycle and urea cycle, ornithine participates in the de novo biosynthesis of L-arginine.

About this Pathway

This pathway describes the de novo biosynthesis of L-ornithine from 2-oxoglutarate which occurs in the mitochondria. L-glutamate is formed from 2-oxoglutarate within the mitochondrial matrix by the mitochondrial glutamate dehydrogenases [PMID 8207021]. L-glutamate is then converted to L-glutamate-5-semialdehyde by mitochondrial δ-1-pyrroline-5-carboxylate synthase [PMID 8761662].

The conversion of L-glutamate-5-semialdehyde to L-ornithine occurs within the mitochondrial lumen by ornithine aminotransferase [PMID 2507357]. At this point, L-ornithine can enter either citrulline-nitric oxide cycle or urea cycle to synthesize L-arginine.
